Organism: Homo sapiens
Type: enzyme
General function: Involved in ATP binding
Domains: dNK (PF01712)

Associated metabolites:
Deoxyuridine; Thymidine; Adenosine triphosphate; 5-Thymidylic acid; ADP; dUMP; Thymidine 3',5'-cyclic monophosphate

Gene Ontology:
Function: phosphotransferase activity, alcohol group as acceptor; adenyl ribonucleotide binding; binding; catalytic activity; transferase activity; transferase activity, transferring phosphorus-containing groups; purine nucleoside binding; atp binding; adenyl nucleotide binding; nucleoside binding
Process: metabolic process; nucleobase, nucleoside, nucleotide and nucleic acid metabolic process; nitrogen compound metabolic process; cellular nitrogen compound metabolic process

Protein: Thymidine kinase (UniProt Q8IZR3, HMDBP09241)